E3 ubiquitin ligase: DCST1 (DC-STAMP domain containing 1)
Species: Homo sapiens
Database: UbiBrowser, known E3 ligase substrates
Description: E3 family: RING | DCAF

Substrates (1):
- STAT2 (signal transducer and activator of transcription 2): DCST1_HUMAN: E3 ubiquitin-protein ligase which mediates 'Lys-48'-linked ubiquitination of STAT2; PMID 27782195
